# TNF receptor-associated factor 3
KEGG ortholog K03174
Symbol: TRAF3

[Pathways]
* NF-kappa B signaling pathway (map04064)
* Toll-like receptor signaling pathway (map04620)
* NOD-like receptor signaling pathway (map04621)
* RIG-I-like receptor signaling pathway (map04622)
* IL-17 signaling pathway (map04657)
* TNF signaling pathway (map04668)
* Alcoholic liver disease (map04936)
* Hepatitis C (map05160)
* Hepatitis B (map05161)
* Measles (map05162)
* Influenza A (map05164)
* Human papillomavirus infection (map05165)
* Kaposi sarcoma-associated herpesvirus infection (map05167)
* Herpes simplex virus 1 infection (map05168)
* Epstein-Barr virus infection (map05169)
* Coronavirus disease - COVID-19 (map05171)
* Pathways in cancer (map05200)
* Viral carcinogenesis (map05203)
* Small cell lung cancer (map05222)
* Lipid and atherosclerosis (map05417)

[Diseases]
* Primary immunodeficiency disease (H01725)
* Infection-induced acute encephalopathy (H02536)

[Genes in model organisms]
* Homo sapiens (human): TRAF3
* Mus musculus (house mouse): Traf3
* Rattus norvegicus (rat): Traf3
* Danio rerio (zebrafish): traf3

[References]
* He L et al. TRAF3 forms heterotrimers with TRAF2 and modulates its ability to mediate NF-{kappa}B activation. J Biol Chem 279:55855-65 (2004) doi:10.1074/jbc.M407284200
* Hu HM et al. A novel RING finger protein interacts with the cytoplasmic domain of CD40. J Biol Chem 269:30069-72 (1994) PMID:7527023
